Pathway-specific enzymes from bamboo and crop leaves biosynthesize anti-nociceptive C-glycosylated flavones
Pathway-specific enzymes from bamboo and crop leaves biosynthesize anti-nociceptive C-glycosylated flavones. Yuwei Sun, et al. Commun Biol. 2020;3:110. PMC7060329, F1

Gray arrows represent the major enzymes responsible for the biosynthesis of naringenin. Blue arrows are flavanone 2-hydroxylases (F2H) and flavanone 3’-hydroxylases (F3’H) decorating the skeleton of flavanone. C-glycosyltransferases (CGTs) are indicated in red arrows. After the formation of C-glycosylated intermediates, a dehydration reaction occurs spontaneously in acidic solvent (yellow arrows), producing a mixture of 6-C- or 8-C-glucosides. TAL tyrosine ammonia lyase, 4CL 4-coumarate CoA ligase, CHS chalcone synthase, CHI chalcone isomerase, Nar naringenin, Eri eriodictyol, 2OHNar 2-hydroxylnaringenin, 2OHEri 2-hydroxyleriodictyol, Vit vitexin, Isovit isovitexin, Ori orientin, Isoori isoorientin.

Automatic matches of the figure's words to Homo sapiens gene names (unchecked): VIT, LYST, CHRDL1, UGT8, CPSF4
